Reaction: CO2 + Ultra-long-chain di-unsaturated 3-oxo-fatty acyl-[acyl-carrier protein] + Acyl-carrier protein = Ultra-long-chain di-unsaturated acyl-[acyl-carrier protein] + carboxyacetyl-[acyl-carrier protein]
Not balanced or not checked.
Compounds:
- CO2 (MNXM13; chebi:16526), CO2, charge 0, SMILES O=C=O
- Ultra-long-chain di-unsaturated 3-oxo-fatty acyl-[acyl-carrier protein] (MNXM1562569; keggC:C22870), C5H6O2S*2, charge 0, SMILES [*]CCC(=O)CC(=O)S[*]
- Acyl-carrier protein (MNXM740694; keggC:C00229), H4S*, charge 0, SMILES [H]S[*]([H])([H])[H]
- Ultra-long-chain di-unsaturated acyl-[acyl-carrier protein] (MNXM1562568; keggC:C22869), C5H8OS*2, charge 0, SMILES [*]CCCCC(=O)S[*]
- carboxyacetyl-[acyl-carrier protein] (MNXM731937; chebi:17330), C3H3O3S*, charge 0, SMILES [*]SC(=O)CC(=O)O

The same reaction in each source database:
- KEGG: Ultra-long-chain di-unsaturated acyl-[acyl-carrier protein] + Malonyl-[acyl-carrier protein] <=> Ultra-long-chain di-unsaturated 3-oxo-fatty acyl-[acyl-carrier protein] + CO2 + Acyl-carrier protein

Names: ultra-long-chain-di-unsaturated-acyl-[acyl-carrier protein]:malonyl-[acyl-carrier protein] C-acyltransferase (decarboxylating); meromycolic acid 3-oxoacyl-(acyl carrier protein) synthase II
EC numbers: 2.3.1.294 (meromycolic acid 3-oxoacyl-(acyl carrier protein) synthase II)
Source identifiers: KEGG R13270
MetaNetX MNXR199268
